Relations of Homo sapiens PCDHA3 in Comparative Toxicogenomics Database, through Pathway Commons

PCDHA3 is affected by Butylparaben [PMID 17121429]; N(alpha)-methyl-L-tryptophan [PMID 31054353]; aflatoxin B1 [PMID 27153756]; aldehyde [PMID 25014914]; amosite asbestos [PMID 29626692]; arsenite(3-) [PMID 23974009]; butanal [PMID 26079696]; crocidolite asbestos [PMID 29626692]; methylparaben [PMID 17121429]; nickel atom [PMID 23195993]; pentanal [PMID 26079696]; propanal [PMID 26079696]; sodium arsenite [PMID 29301061].